Pathway: phenylpropanoid biosynthesis
Organism: Saccharum officinarum (Sugarcane)

Class: Aromatic compound metabolism

Member: Probable cinnamyl alcohol dehydrogenase, gene CAD, UniProt O82056, EC 1.1.1.195
  (E)-cinnamaldehyde + NADPH + H(+) => (E)-cinnamyl alcohol + NADP(+) [RHEA:10392]
  (E)-coniferaldehyde + NADPH + H(+) => (E)-coniferol + NADP(+) [RHEA:22444]
  (E)-sinapaldehyde + NADPH + H(+) => (E)-sinapyl alcohol + NADP(+) [RHEA:45704]
  (E)-4-coumaraldehyde + NADPH + H(+) => (E)-4-coumaroyl alcohol + NADP(+) [RHEA:45724]
  (E)-caffeyl aldehyde + NADPH + H(+) => (E)-caffeyl alcohol + NADP(+) [RHEA:45728]
  Cofactors: Zn(2+)
  Evidence for the pathway: by similarity
Member: Caffeic acid 3-O-methyltransferase, gene COMT, UniProt O82054, EC 2.1.1.68
  (E)-caffeate + S-adenosyl-L-methionine = (E)-ferulate + S-adenosyl-L-homocysteine + H(+) [RHEA:20225]
  Function: Catalyzes the conversion of caffeic acid to ferulic acid and of 5-hydroxyferulic acid to sinapic acid. The resulting products may subsequently be converted to the corresponding alcohols that are incorporated into lignins.
